Pathway: L-methionine biosynthesis via salvage pathway
Organism: Stenotrophomonas maltophilia (strain R551-3)

Class: Amino-acid biosynthesis

Sub-pathway: L-methionine from S-methyl-5-thio-alpha-D-ribose 1-phosphate
Step 1 of 6: Methylthioribose-1-phosphate isomerase, gene mtnA (Smal_2579), UniProt B4SP84, EC 5.3.1.23
  5-(methylsulfanyl)-alpha-D-ribose 1-phosphate = 5-(methylsulfanyl)-D-ribulose 1-phosphate [RHEA:19989]
  Function: Catalyzes the interconversion of methylthioribose-1-phosphate (MTR-1-P) into methylthioribulose-1-phosphate (MTRu-1-P).
  Evidence for the pathway: by sequence model
Step 2 of 6: Methylthioribulose-1-phosphate dehydratase, gene mtnB (Smal_1782), UniProt B4STR2, EC 4.2.1.109
  5-(methylsulfanyl)-D-ribulose 1-phosphate = 5-methylsulfanyl-2,3-dioxopentyl phosphate + H2O [RHEA:15549]
  Cofactors: Zn(2+)
  Evidence for the pathway: by sequence model
Step 3 of 6: Enolase-phosphatase E1, gene mtnC (Smal_1780), UniProt B4STR0, EC 3.1.3.77
  5-methylsulfanyl-2,3-dioxopentyl phosphate + H2O = 1,2-dihydroxy-5-(methylsulfanyl)pent-1-en-3-one + phosphate [RHEA:21700]
  Cofactors: Mg(2+)
  Function: Bifunctional enzyme that catalyzes the enolization of 2,3-diketo-5-methylthiopentyl-1-phosphate (DK-MTP-1-P) into the intermediate 2-hydroxy-3-keto-5-methylthiopentenyl-1-phosphate (HK-MTPenyl-1-P), which is then dephosphorylated to form the acireductone 1,2-dihydroxy-3-keto-5-methylthiopentene (DHK-MTPene).
  Evidence for the pathway: by sequence model
Step 4 of 6: Enolase-phosphatase E1, gene mtnC (Smal_1780), UniProt B4STR0, EC 3.1.3.77
  5-methylsulfanyl-2,3-dioxopentyl phosphate + H2O = 1,2-dihydroxy-5-(methylsulfanyl)pent-1-en-3-one + phosphate [RHEA:21700]
  Cofactors: Mg(2+)
  Evidence for the pathway: by sequence model
Step 5 of 6: Acireductone dioxygenase, gene mtnD (Smal_1781), UniProt B4STR1, EC 1.13.11.54, 1.13.11.53
  1,2-dihydroxy-5-(methylsulfanyl)pent-1-en-3-one + O2 = 3-(methylsulfanyl)propanoate + CO + formate + 2 H(+) [RHEA:14161]
  1,2-dihydroxy-5-(methylsulfanyl)pent-1-en-3-one + O2 = 4-methylsulfanyl-2-oxobutanoate + formate + 2 H(+) [RHEA:24504]
  Cofactors: Fe(2+), Ni(2+)
  Function: Catalyzes 2 different reactions between oxygen and the acireductone 1,2-dihydroxy-3-keto-5-methylthiopentene (DHK-MTPene) depending upon the metal bound in the active site. Fe-containing acireductone dioxygenase (Fe-ARD) produces formate and 2-keto-4-methylthiobutyrate (KMTB), the alpha-ketoacid precursor of methionine in the methionine recycle pathway. Ni-containing acireductone dioxygenase (Ni-ARD) produces methylthiopropionate, carbon monoxide and formate, and does not lie on the methionine recycle pathway.
  Evidence for the pathway: by sequence model
